# MAPKAPK2 (MAPK activated protein kinase 2)

Organism: Bos taurus
Source: PhosphoSitePlus kinase-substrate dataset
Notation: residue and position, then seven residues on each side, with modifiable residues in lower case

Substrates (2):
- SMAD2 (SMAD family member 2): S255 ELsPTTLsPVNHSLD (in vivo, human kinase); S250 TGsPAELsPTTLsPV (in vivo, human kinase)
- VIM (vimentin): T51 LRPTTSRtLYTSsPG in Filament_head (in vitro, human kinase); S56 SRtLYTSsPGGVYAT in Filament_head (in vitro, human kinase); S83 GVRLLQDsVDFSLAD in Filament_head (in vitro, human kinase); S39 TTSTRTYsLGSALRP in Filament_head (in vitro, human kinase)
